Target: HRCT1
Organism: Homo sapiens
Identifier: Q6UXD1
Protein name: Histidine-rich carboxyl terminus protein 1

Regulation collected from pathway and interaction resources:
1. AR (Androgen receptor) regulates transcription of HRCT1 [HTRIdb; PMID 20610535]
2. FOXP3 (Forkhead box protein P3) regulates transcription of HRCT1 [HTRIdb; PMID 20554955]

Intercellular roles and location: transmembrane, transmembrane predicted